MNXR185685: reaction in the MetaNetX namespace

Reaction: (Z)-1-(glutathion-S-yl)-N-hydroxy-omega-(methylsulfanyl)pentan-1-imine (MNXM10338) + Flavin (MNXM729101) + 2 H2O (WATER) = (E)-5-(methylsulfanyl)pentanal oxime (MNXM3510) + glutathione (MNXM490899) + Reduced flavin (MNXM728242) + O2 (MNXM735438)
Not balanced or not checked.
Compounds:
- (Z)-1-(glutathion-S-yl)-N-hydroxy-omega-(methylsulfanyl)pentan-1-imine (MNXM10338; metacycM:CPD-12393), C16H27N4O7S2, charge -1, SMILES CSCCCC/C(=N/O)SC[C@H](NC(=O)CC[C@H]([NH3+])C(=O)[O-])C(=O)NCC(=O)[O-]
- Flavin (MNXM729101; seedM:cpd11630), C12H9N4O2*, charge 0, SMILES [*]N1C2=CC(C)=C(C)C=C2N=C2C(=O)NC(=O)N=C21
- H2O (WATER; mnx:WATER), H2O, charge 0, SMILES [H]O[H]
- (E)-5-(methylsulfanyl)pentanal oxime (MNXM3510; chebi:134682), C6H13NOS, charge 0, SMILES CSCCCC/C=N/O
- glutathione (MNXM490899; chebi:57925), C10H16N3O6S, charge -1, SMILES [NH3+][C@@H](CCC(=O)N[C@@H](CS)C(=O)NCC(=O)[O-])C(=O)[O-]
- Reduced flavin (MNXM728242; seedM:cpd21035), C12H11N4O2*, charge 0, SMILES [*]N1C2=CC(C)=C(C)C=C2NC2C(=O)NC(=O)N=C21
- O2 (MNXM735438; chebi:15379), O2, charge 0, SMILES O=O

The same reaction in each source database:
- ModelSEED rxn44363: O2 + GSH + 5-Methylthiopentanaldoxime + Reduced flavin = 2 H2O + H+ + Flavin + 5-methylthiopentylhydroximoyl-glutathione
